SynGO synapse annotation of Homer1
Organism: Mus musculus
Type: Gene Ontology causal activity model
Rationale: Homer1a is a short Homer1 isoform, upregulated in response to neuronal activity. This PMID demonstrates that Homer1a is cytosplasmic, and unlike the long isoforms, is NOT concentrated at the PSD. This was shown by biochemical fractionation (Fig1) and immuno-EM (Fig2) 9/3/2017 Pim: - Important statement by the authors on Fig.2 "In contrast, Homer 1a label was dispersed in neuronal somal and **dendritic cytoplasm** with no affiliation with PSD" (emphasis added). Moreover, Fig.1 also show presence of homer1a in synapse preparation. Together these observations are used to justify the "postsynaptic" element in the selected SynGO term. -Brain area that is featured in Fig.2 is unclear.. Experimental description: from M&M: "adult mice were deeply anesthetized with isoflurane, and perfusion fixed through the heart with 4% paraformaldehyde"
Gene products: Homer1

Annotated activities:
1. activity of Homer1 [PMID 24530450]
   occurs in: postsynaptic cytosol [PMID 24530450]